Pathway: gluconeogenesis
Organism: Mycoplasma capricolum subsp. capricolum (strain California kid / ATCC 27343 / NCTC 10154)

Class: Carbohydrate biosynthesis

Member: Glucose-6-phosphate isomerase, gene pgi (MCAP_0465), UniProt Q2SS24, EC 5.3.1.9
  alpha-D-glucose 6-phosphate = beta-D-fructose 6-phosphate [RHEA:11816]
  Location: Cytoplasm
  Function: Catalyzes the reversible isomerization of glucose-6-phosphate to fructose-6-phosphate.
  Evidence for the pathway: by sequence model
Member: Triosephosphate isomerase, gene tpiA (MCAP_0750), UniProt Q2SRB2, EC 5.3.1.1
  D-glyceraldehyde 3-phosphate = dihydroxyacetone phosphate [RHEA:18585]
  Location: Cytoplasm
  Function: Involved in the gluconeogenesis. Catalyzes stereospecifically the conversion of dihydroxyacetone phosphate (DHAP) to D-glyceraldehyde-3-phosphate (G3P).
  Evidence for the pathway: by sequence model
